ASAH2: pathway-derived functional interactions
Reactome functional interaction network. Organism: Homo sapiens.

- ASAH2 is acted on by [expression control] EP300, HNF4A.